Data on one enzyme class from the literature (BRENDA) (part 8 of 31)

Natural substrates and products (continued):
- ATP + p32-L-tyrosine -> ADP + p32-L-tyrosine phosphate; Sus scrofa [Tardif 2003]
- ATP + p34cdc2 -> ADP + phosphorylated p34cdc2 (Wee1 kinase inhibits mitosis by directly phosphorylating p34cdc2 on Y15); Homo sapiens [McGowan 1993]
- ATP + PAK1 -> ADP + phospho-L-tyrosinyl-PAK1 (Jak2 is involved in the regulation of serine-threonine kinase PAK1, maximal cell motility is required for tyrosyl phosphorylation of PAK1); Homo sapiens [Rider 2007]
- ATP + paxillin -> ADP + phospho-tyrosinyl-Shc paxillin; Mus musculus, Homo sapiens, Rattus norvegicus [Okutani 2006]
- ATP + PIKE-A -> ADP + phosphotyrosinyl-PIKE-A (i.e. phosphatidylinositol 3-kinase enhancer-activating Akt, phosphorylation by fyn is essential for PIKE-A complex formation and apoptotic cleavage, overview); Homo sapiens [Tang 2007]
- ATP + plakoglobin -> ADP + phospho-tyrosinyl-plakoglobin; Mus musculus, Homo sapiens, Rattus norvegicus [Okutani 2006]
- ATP + protein -> ? (CSK phosphorylates other members of the src-family of tyrosine kinases at their regulatory carboxy-terminus. By regulating the activity of these kinases, CSK may play an important role in cell growth and development); Homo sapiens [Brauninger 1993]
- ATP + protein -> ADP + protein tyrosine phosphate (CSK phosphorylates other members of the src-family of tyrosine kinases at their regulatory carboxy-terminus); Homo sapiens [Brauninger 1993]
- ATP + protein -> ADP + protein tyrosine phosphate (phosphorylates the regulatory C-terminal tyrosine residue present on cytoplasmic tyrosine kinases of the Src family); Gallus gallus [Sabe 1992]
- ATP + protein tyrosine -> ADP + protein tyrosine phosphate (p135tyk2 tyrosine kinase directly binds and tyrosine phosphorylates alpha subunit of the type I IFN receptor, IFN-R); Homo sapiens [Colamonici 1994]
- ATP + protein tyrosine -> ADP + protein tyrosine phosphate (specifically phosphorylates Tyr527 of p60c-src from neonatal rat brain, specifically phosphorylates a negative regulatory site of p60c-src); Rattus norvegicus [Nada 1991]
- ATP + protein tyrosine kinase Yes -> ADP + phospho-L-tyrosinyl Yes (Csk inactivates the enzyme substrate); Homo sapiens [Lee 2006]
- ATP + Rho protein -> ADP + phospho-tyrosinyl-Rho protein; Mus musculus, Homo sapiens, Rattus norvegicus [Okutani 2006]
- ATP + Shc protein -> ADP + phospho-tyrosinyl-Shc protein; Mus musculus, Homo sapiens, Rattus norvegicus [Okutani 2006]
- ATP + Src family kinase -> ? (substrate of the protein kinases CSK and CHK, which specifically phosphorylate a tyrosine residue at the C-terminus forming intramolecular bonds to the SH2 domain and inhibiting the Src family kinase, overview); Homo sapiens [Chong 2006]
- ATP + Src family kinase -> ADP + phospho-L-tyrosinyl Src family kinase (terminal Src kinase Csk specifically phosphorylates Src family kinases on a C-terminal Tyr residue, which down-regulates their activities, identification of the docking determinants in Src recognized by the Csk substrate-docking site); Homo sapiens [Lee 2006]
- ATP + Src protein -> ADP + Src protein phosphate (MATK can phosphorylate the carboxyl-terminal conserved tyrosine of the Src protein); Homo sapiens [Avraham 1995a]
- ATP + STAT3 -> ADP + phospho-tyrosinyl-STAT3; Mus musculus, Homo sapiens, Rattus norvegicus [Okutani 2006]
- ATP + Tc10/Cdc42 GTPase-activating protein -> ADP + phospho-L-tyrosinyl-Tc10/Cdc42 GTPase-activating protein (physical and functional interaction of Fyn with the brain-enriched Rho GTPase-activating protein Tc10/Cdc42 GTPase-activating protein, i.e. TCGAP, TCGAP is involved in Fyn-mediated regulation of axon and dendrite outgrowth); Homo sapiens [Liu 2006]
- gelsolin + ATP -> phospho-tyrosinyl gelsolin + ADP (phosphorylation by PYK2 increases the binding of gelsolin to phosphoatidylinositol lipids and actin polymerization at the fibroblastic cell periphery); Homo sapiens [Angelucci 2007]
- p130Cas + ATP -> phospho-tyrosinyl p130Cas + ADP (phosphorylation of the Crk and Nck adaptor protein by Fak); Homo sapiens [Angelucci 2007]
- paxillin + ATP -> phospho-tyrosinyl paxillin + ADP (phosphorylation at Tyr31 and Tyr118 by Fak plays a role in tumor cell motility inhibition); Homo sapiens [Angelucci 2007]
- STAT transcription activator protein + ATP -> phosphorylated STAT transcription activator protein + ADP (activation of STAT by phosphorylation is required for translocation to the nucleus, the enzyme regulates the cytokine expression via STAT, overview); Drosophila melanogaster, Mus musculus, Homo sapiens [Wallace 2006]
- Wiskott-Aldrich syndrome protein + ATP -> phospho-tyrosinyl Wiskott-Aldrich syndrome protein + ADP (i.e. WASP, phosphorylation by Fak); Homo sapiens [Angelucci 2007]

Substrates and products:
- Abl does not mediate tyrosine phosphorylation of Stat3 and Shc, two important regulators of Src oncogenic activity; Mus musculus, Homo sapiens [Sirvent 2007]
- BTK performs autophosphorylation; Homo sapiens [Dinh 2007]
- Btk can interact with the TIR domains of Toll-like receptors TLR-8 and TLR-9; Homo sapiens [Doyle 2007]
- Btk performs autophosphorylation on Tyr223; Homo sapiens [Hantschel 2007]
- Csk-substrate interaction requires the SH2 and SH3 enzyme domains; Homo sapiens [Lin 2005a]
- FAk binds interaction partners, e.g. paxillin, talin, and p190RhoGEF, at the FAT domain, i.e. the focal adhesion targeting domain, at the C-terminal domain modulating the Fak activity, overview; Homo sapiens [Angelucci 2007]
- Fak binds interaction partners, e.g. paxillin, talin, and p190RhoGEF, at the FAT domain, i.e. the focal adhesion targeting domain, at the C-terminal domain modulaing the Fak activity, overview; Mus musculus [Angelucci 2007]
- JAK2 plays a central role in non-protein tyrosine kinase receptor signaling pathways; Homo sapiens [Peeters 1997]
- Pyk2 performs autophosphorylation at Tyr402, fibroblast growth factor receptors FGFR1 and FGFR4 are no substrates of Pyk2; Homo sapiens [Meyer 2004]
- SH2 domain-based tyrosine kinase assay using biotin ligase modified with a terbium(III) complex. An SH2 domain from lymphocyte-specific tyrosine kinase is genetically fused to a truncated biotin carboxyl carrier protein, and the resulting fusion protein is labeled through biotinylation with biotin protein ligase carrying multiple copies of a luminescent Tb3+ complex. The labeled SH2 fusion proteins are employed to detect a phosphorylated peptide immobilized on the surface of the microtiter plate, where the phosphorylated peptide is produced by phosphorylation to the substrate peptide by Src tyrosine kinase. The assay allows for a reliable determination of the activity of Src kinase lower than 10 ng/mL; Sulfurisphaera tokodaii [Sueda 2013]
- Src PTKs phosphorylate substrates in the cytosol or at the inner face of the plasma membrane, e.g. Shc, Rho GTPase-activating protein p190, and transcription factor STAT3, substrates at cell-matrix adhesions, e.g. cytoskeleton-associated proteins such as focal adhesion kinase FAK, Cas, paxillin, ezrin, and cortactin, and substrates at cell-cell adhesions, e.g. junctional proteins such as beta-catenin, p120, and plakoglobin; Mus musculus, Homo sapiens, Rattus norvegicus [Okutani 2006]
- Syk affects actin dynamics around the C3bi-mediated phagosomes; Homo sapiens [Shi 2006]
- Syk kinase performs autophosphorylation; Homo sapiens [Mahabeleshwar 2003b]
- Syk performs autophosphorylation; Homo sapiens [Ruschel 2004]
- Wee1: substrate specificity; eukaryota [Hunter 1995]
- activates NF-kappaB; Mus musculus, Homo sapiens [Pazdernik 1999, Yu 1999]
- after platelet stimulation, integrin alphaIIbbeta3 binds to the enzyme's SH3 domain at a site overlapping with its PPII helix binding site; Homo sapiens [Wu 2015]
- all isoforms of the activin receptor type II bind inhibin A with low affinity; Mus musculus [Attisano 1992]
- c-Abl performs autophosphorylation; Homo sapiens [Nagar 2006]
- c-Fes interacts with soluble unpolymerized tubulin via its N-terminal Fes/CIP4 homology FCH domain; Homo sapiens [Laurent 2004]
- catalytic domain Src including the C-terminal tail autophosphorylates and efficiently phosphorylates substrate peptides and proteins. Autophosphorylation occurs by an intermolecular mechanism; Gallus gallus [Weijland 1996]
- in vitro autophosphorylation activity at tyrosine residues; Drosophila melanogaster [Fujimoto 1999]
- interaction of the Fyn SH3 domain with the p85 subunit of PI3-kinase; Homo sapiens [Renzoni 1996]
- low tyrosine autophosphorylation activities of chimeric Alk-NPM and ALK-TPM3; Homo sapiens [Lamant 2003]
- p40mos binds ATP analog p-fluorosulfonylbenzoyladenosine and exhibits ATPase activity; Moloney murine sarcoma virus, Moloney murine sarcoma virus HT-1 [Seth 1985]
- p60src, the transforming protein of Rous sarcoma virus, is a protein kinase that has a strict specificity for Tyr. The phosphorylation of cellular proteins by p60src results in transformation; Gallus gallus [Kamps 1984]
- poor activity on free amino acids, consensus sequence of c-Src is E-EIYE/G-XF, that of v-Fps is E-IYE-XI/V, and that of Csk is IYM-F-F-F, specificity overview; eukaryota [Adams 2001]
- receptor-bound Jak2 allows the transphosphorylation of the dimeric receptor molecule one another; Drosophila melanogaster, Mus musculus, Homo sapiens [Wallace 2006]
- site specificity of tyrosine phosphorylation by Tec family members, overview; Homo sapiens [Nore 2003]
- the BCR/ABL kinase performs tyrosine autophosphorylation, mechanism; Mus musculus, Homo sapiens [Anastasiadou 2003]
- the Yes kinase performs autophosphorylation; Danio rerio [Tsai 2005]
- the activation loop is not essential for enzyme activity; Homo sapiens [Lin 2003]
- the bone morphogenetic protein receptor binds bone morphogenetic protein 2 and bone morphogenetic protein 4; Mus musculus [Suzuki 1994b, Koenig 1994]
- the enzyme is activated by phosphorylation, and also performs autophosphorylation; Homo sapiens [Kemble 2006]
- the enzyme performs autophosphorylation at tyrosine residues; Homo sapiens [Kasprzycka 2006]
- transforms NIH 3T3 cells; Gallus gallus [Schmidt 1988]
- AEEEIYGEFEAKKKK + ATP -> ? + ADP; Gallus gallus [Weijland 1996]
- ATP + [[Lys19]Cdc2-(6-20) peptide]-L-tyrosine -> ? (i.e. KVEKIGEGTYGVVKK); Homo sapiens [Baldwin 2014]
- ATP + [Abi1]-L-tyrosine -> ADP + [Abi1]-L-tyrosine phosphate (c-Abl phosphorylates Y213 of Abi1); Homo sapiens [Xiong 2008]
- ATP + [actin-stabilizing adapter protein HS1]-L-tyrosine -> ADP + [actin-stabilizing adapter protein HS1]-L-tyrosine phosphate (c-Abl binds to phospho-HS1 via its SH2 domains and is required for full tyrosine phosphorylation of HS1 during T-cell activation); Homo sapiens [Huang 2008]
- ATP + [aryl hydrocarbon receptor]-L-tyrosine -> ADP + [aryl hydrocarbon receptor]-L-tyrosine phosphate (in vivo assay utilizing Hep-G2 cells or H4IIE cells expressing AhR and Src kinase); Homo sapiens [Backlund 2005]
- ATP + [c-Cbl]-L-tyrosine -> ADP + [c-Cbl]-L-tyrosine phosphate (activity and phosphorylation patterns of Syk, Fyn, and Abl with recombinant wild-type and mutant Y700F, Y731F, and Y774F c-Cbl proteins, phosphorylation site preferences are determined by interaction of the enzymes' SH2 domain with the substrate via p85, a phosphatidylinositol 3-kinase, overview); Homo sapiens [Grossmann 2004]
- ATP + [carrier protein-intein-CAEEEIYGEFEA]-L-tyrosine -> ADP + [carrier protein-intein-CAEEEIYGEFEA]-L-tyrosine phosphate (substrate is synthesized by fusing a 27 kDa carrier protein to intein which is linked to the peptide CAEEEIYGEFEA derived from human cyclin-dependent kinase harboring a phosphorylation site for Src kinase); Homo sapiens [Xu 2004]
- ATP + [carrier protein-intein-CIGEGKYGVVYK]-L-tyrosine -> ADP + [carrier protein-intein-CIGEGKYGVVYK]-L-tyrosine phosphate (substrate is synthesized by fusing a 27 kDa carrier protein to intein which is linked to the peptide CIGEGKYGVVYK derived from human cyclin-dependent kinase harboring a phosphorylation site for Src kinase); Homo sapiens [Xu 2004]
- ATP + [carrier protein-intein-CIGEGTFGVVYK]-L-tyrosine -> ADP + [carrier protein-intein-CIGEGTFGVVYK]-L-tyrosine phosphate (substrate is synthesized by fusing a 27 kDa carrier protein to intein which is linked to the peptide CIGEGTFGVVYK derived from human cyclin-dependent kinase harboring a phosphorylation site for Src kinase); Homo sapiens [Xu 2004]
- ATP + [carrier protein-intein-CIGEGTpYGVVYK]-L-tyrosine -> ADP + [carrier protein-intein-CIGEGTpYGVVYK]-L-tyrosine phosphate (substrate is synthesized by fusing a 27 kDa carrier protein to intein which is linked to the peptide CIGEGTpYGVVYK derived from human cyclin-dependent kinase harboring a phosphorylation site for Src kinase); Homo sapiens [Xu 2004]
- ATP + [carrier protein-intein-CIGEGTYFVVYK]-L-tyrosine -> ADP + [carrier protein-intein-CIGEGTYFVVYK]-L-tyrosine phosphate (substrate is synthesized by fusing a 27 kDa carrier protein to intein which is linked to the peptide CIGEGTYFVVYK derived from human cyclin-dependent kinase harboring a phosphorylation site for Src kinase); Homo sapiens [Xu 2004]
- ATP + [carrier protein-intein-CIGEGTYGVEYK]-L-tyrosine -> ADP + [carrier protein-intein-CIGEGTYGVEYK]-L-tyrosine phosphate (substrate is synthesized by fusing a 27 kDa carrier protein to intein which is linked to the peptide CIGEGTYGVEYK derived from human cyclin-dependent kinase harboring a phosphorylation site for Src kinase); Homo sapiens [Xu 2004]
- ATP + [carrier protein-intein-CIGEGTYGVVFK]-L-tyrosine -> ADP + [carrier protein-intein-CIGEGTYGVVFK]-L-tyrosine phosphate (substrate is synthesized by fusing a 27 kDa carrier protein to intein which is linked to the peptide CIGEGTYGVVFK derived from human cyclin-dependent kinase harboring a phosphorylation site for Src kinase); Homo sapiens [Xu 2004]
- ATP + [carrier protein-intein-CIGEGTYGVVYK]-L-tyrosine -> ADP + [carrier protein-intein-CIGEGTYGVVYK]-L-tyrosine phosphate (substrate is synthesized by fusing a 27 kDa carrier protein to intein which is linked to the peptide CIGEGTYGVVYK derived from human cyclin-dependent kinase harboring a phosphorylation site for Src kinase); Homo sapiens [Xu 2004]
- ATP + [carrier protein-intein-CIGKGTYGVVYK]-L-tyrosine -> ADP + [carrier protein-intein-CIGKGTYGVVYK]-L-tyrosine phosphate (substrate is synthesized by fusing a 27 kDa carrier protein to intein which is linked to the peptide CIGKGTYGVVYK derived from human cyclin-dependent kinase harboring a phosphorylation site for Src kinase); Homo sapiens [Xu 2004]
- ATP + [disabled-1 adaptor protein]-L-tyrosine -> ADP + [disabled-1 adaptor protein]-L-tyrosine phosphate; Mus musculus, Mus musculus C57BL6J/129Sv [Arnaud 2003]
- ATP + [estrogen receptor alpha]-L-tyrosine -> ADP + [estrogen receptor alpha]-L-tyrosine phosphate (product: estrogen receptor alpha associates with c-Abl nonreceptor tyrosine kinase. The direct interaction is mediated by two PXXP motifs of estrogen receptor alpha and the c-Abl SH3 domain. Estrogen receptor alpha can be phosphorylated on residues Y52 and Y219. Phosphorylation by c-Abl stabilizes estrogen receptor alpha, resulting in enhanced estrogen receptor alpha transcriptional activity and increased expression of endogenous target genes. Phosphorylation at the Y219 site affects DNA binding and dimerization by estrogen receptor alpha); Homo sapiens [He 2010]
- ATP + [FAK]-L-tyrosine -> ADP + [FAK]-L-tyrosine phosphate; Danio rerio [Tsai 2005]
- ATP + [fibroblast growth factor receptor FGFR2]-L-tyrosine -> ADP + [fibroblast growth factor receptor FGFR2]-L-tyrosine phosphate (activation by non-receptor tyrosine kinase Pyk2, interaction via the FGFR juxtamembrane and the Pyk2 kinase domain); Homo sapiens [Meyer 2004]
- ATP + [fibroblast growth factor receptor FGFR3]-L-tyrosine -> ADP + [fibroblast growth factor receptor FGFR3]-L-tyrosine phosphate (activation by non-receptor tyrosine kinase Pyk2, interaction via the FGFR juxtamembrane and the Pyk2 kinase domain); Homo sapiens [Meyer 2004]
- ATP + [hyperpolarization-activated, cyclic nucleotide-gated 4 channel]-L-tyrosine -> ADP + [hyperpolarization-activated, cyclic nucleotide-gated 4 channel]-L-tyrosine phosphate (substrate HCN4, tyrosine 531 is phosphorylated); Mus musculus, Homo sapiens [Li 2008]
- ATP + [kdSrc kinase]-L-tyrosine -> ADP + [kdSrc kinase]-L-tyrosine phosphate (i.e. kinase-defective Src, substrate of Chk and Csk, inactivation mechanism of Src, overview); Homo sapiens [Ayrapetov 2003]
- ATP + [kdSrc kinase]-L-tyrosine -> ADP + [kdSrc kinase]-L-tyrosine phosphate (i.e. kinase-defective chicken Src mutant K295M); Homo sapiens [Lin 2005a, Lin 2005b, Lin 2003, Lee 2003]
- ATP + [Sam68]-L-tyrosine -> ADP + [Sam68]-L-tyrosine phosphate; Homo sapiens [Aubele 2008]
- ATP + [Signal Transducer and Activation of Transcription (STAT) protein]-L-tyrosine -> ADP + [Signal Transducer and Activation of Transcription (STAT) protein]-L-tyrosine phosphate; Homo sapiens [Yogo 2016]
- ATP + [tubulin]-L-tyrosine -> ADP + [tubulin]-L-tyrosine phosphate (highly active with c-Fes, which also catalyzes tubulin polymerization in vitro); Homo sapiens [Laurent 2004]
- ATP + [ZAP-70]-L-tyrosine -> ADP + [ZAP-70]-L-tyrosine phosphate (substrate of Lck, Fyn, and c-Abl); Homo sapiens [Brdicka 2005]
- ATP + a [peptide]-L-tyrosine -> ADP + a [peptide]-L-tyrosine phosphate; Homo sapiens [Hollosy 2004]
- ATP + a [protein]-L-tyrosine -> ADP + a [protein]-L-tyrosine phosphate; Homo sapiens [Chong 2005, Merciris 2003, Coaxum 2009]
- ATP + a [protein]-L-tyrosine -> ADP + a [protein]-L-tyrosine phosphate (enzymes of the Tec tyrosine kinase family phosphorylate themselves or other family members); Homo sapiens [Nore 2003]
- ATP + a [protein]-L-tyrosine -> ADP + a [protein]-L-tyrosine phosphate (substrate docking-site and binding structure of Src involving R279, R281, and R283); Homo sapiens [Roskoski 2004]
- ATP + a [Tyr-2 peptide]-L-tyrosine -> ADP + a [Tyr-2 peptide]-L-tyrosine phosphate; Homo sapiens [Badger 2016]
- ATP + a protein -> ADP + a phosphoprotein (PhK phosphorylates e.g. the protein substrate GPb, v-Fps phosphorylates e.g. the peptide substrate EAEIYEAEI, Csk phosphorylates e.g. the substrate poly-Glu4-Tyr); eukaryota [Adams 2001]
- ATP + a protein -> ADP + a phosphoprotein (autophosphorylation); Homo sapiens, Arabidopsis thaliana [Janji 2000, Hirayama 1992, Horn 1994, Stephens 1992]
- ATP + a protein -> ADP + a phosphoprotein (phosphorylates tyrosine, serine and threonine); Arabidopsis thaliana [Hirayama 1992]
- ATP + a protein -> ADP + a phosphoprotein (serine-threonine kinase); Mus musculus [Toshima 1998]
- ATP + A-kinase anchor protein 8 -> ?; Homo sapiens [Amanchy 2008]
- ATP + Abl -> ADP + phospho-L-tyrosinyl-Abl (Abl is a substrate of Src); Homo sapiens [Sirvent 2007]
- ATP + Abl -> ADP + phospho-L-tyrosinyl-Abl (Abl is a substrate of Src, phosphorylation on Tyr245 and Tyr412); Mus musculus [Sirvent 2007]
- ATP + Akt tyrosine kinase -> ADP + phosphotyrosinyl-Akt; Mus musculus [Matsui 2007]
- ATP + arsenate resistance protein ARS2 -> ?; Homo sapiens [Amanchy 2008]
- ATP + ataxin 2 related protein -> ?; Homo sapiens [Amanchy 2008]
- ATP + Bcl-2-associated transcription factor 1 -> ?; Homo sapiens [Amanchy 2008]
- ATP + beta 1-integrin cytoplasmic domain peptide -> ADP + ?; Homo sapiens [Janji 2000]
- ATP + biotin-GGEAIYAAPFKK-amide -> ADP + phosphorylated biotin-GGEAIYAAPFKK-amide (a peptide with the preferred c-Abl substrate sequence carrying an Nterminal biotin); Homo sapiens [Hantschel 2007]
- ATP + c-Src -> ?; Homo sapiens [Amanchy 2008]
- ATP + calponin 3 -> ?; Homo sapiens [Amanchy 2008]
- ATP + casein -> ADP + phosphocasein (serine/threonine kinase activity, and no tyrosine kinase activity); Arabidopsis thaliana [Hirayama 1992]

Enzyme: EC 2.7.10.2: non-specific protein-tyrosine kinase.

References:
[Peeters 1997] Peeters, P.; Raynaud, S.D.; Cools, J.; Wlodarska, I.; Grosgeorge, J.; Philip, P.; Monpoux, F.; Van Rompaey, L.; Baens, M.; Van den Berghe, H.; Marynen, P. Fusion of TEL, the ETS-variant gene 6 (ETV6), to the receptor-associated kinase JAK2 as a result of t(9;12) in a lymphoid and t(9;15;12) in a myeloid leukemia (1997), Blood, 90, 2535-2540.
[Kamps 1984] Kamps, M.P.; Taylor, S.S.; Sefton, B.M. Direct evidence that oncogenic tyrosine kinases and cyclic AMP-dependent protein kinase have homologous ATP-binding sites (1984), Nature, 310, 589-592.
[Weijland 1996] Weijland, A.; Neubauer, G.; Courtneidge, S.A.; Mann, M.; Wierenga, R.K.; Superti-Furga, G. The purification and characterization of the catalytic domain of Src expressed in Schizosaccharomyces pombe. Comparison of unphosphorylated and tyrosine phosphorylated species (1996), Eur. J. Biochem., 240, 756-764.
[Renzoni 1996] Renzoni, D.A.; Pugh, D.J.; Siligardi, G.; Das, P.; Morton, C.J.; Rossi, C.; Waterfield, M.D.; Campbell, I.D.; Ladbury, J.E. Structural and thermodynamic characterization of the interaction of the SH3 domain from Fyn with the proline-rich binding site on the p85 subunit of PI3-kinase (1996), Biochemistry, 35, 15646-15653.
[Colamonici 1994] Colamonici, O.; Yan, H.; Domanski, P.; Handa, R.; Smalley, D.; Mullersman, J.; Witte, M.; Krishnan, K.; Krolewski, J. Direct binding to and tyrosine phosphorylation of the alpha subunit of the type I interferon receptor by p135tyk2 tyrosine kinase (1994), Mol. Cell. Biol., 14, 8133-8142.
[Nada 1991] Nada, S.; Okada, M.; MacAuley, A.; Cooper, J.A.; Nakagawa, H. Cloning of a complementary DNA for a protein-tyrosine kinase that specifically phosphorylates a negative regulatory site of p60c-src (1991), Nature, 351, 69-72.
[Sabe 1992] Sabe, H.; Knudsen, B.; Okada, M.; Nada, S.; Nakagawa, H.; Hanafusa, H. Molecular cloning and expression of chicken C-terminal Src kinase: lack of stable association with c-Src protein (1992), Proc. Natl. Acad. Sci. USA, 89, 2190-2194.
[Brauninger 1993] Brauninger, A.; Karn, T.; Strebhardt, K.; Rubsamen-Waigmann, H. Characterization of the human CSK locus (1993), Oncogene, 8, 1365-1369.
[Avraham 1995a] Avraham, S.; Jiang, S.; Ota, S.; Fu, Y.; Deng, B.; Dowler, L.L.; White, R.A.; Avraham, H. Structural and functional studies of the intracellular tyrosine kinase MATK gene and its translated product (1995), J. Biol. Chem., 270, 1833-1842.
[Fujimoto 1999] Fujimoto, J.; Sawamoto, K.; Okabe, M.; Takagi, Y.; Tezuka, T.; Yoshikawa, S.; Ryo, H.; Okano, H.; Yamamoto, T. Cloning and characterization of Dfak56, a homolog of focal adhesion kinase, in Drosophila melanogaster (1999), J. Biol. Chem., 274, 29196-29201.
[Hunter 1995] Hunter, T. Protein kinases and phosphatases: the yin and yang of protein phosphorylation and signaling (1995), Cell, 80, 225-236.
[Adams 2001] Adams, J.A. Kinetic and catalytic mechanisms of protein kinases (2001), Chem. Rev., 101, 2271-2290.
[Suzuki 1994b] Suzuki, A.; Thies, R.S.; Yamaji, N.; Song, J.J.; Wozney, J.M.; Murakami, K.; Ueno, N. A truncated bone morphogenetic protein receptor affects dorsal-ventral patterning in the early Xenopus embryo (1994), Proc. Natl. Acad. Sci. USA, 91, 10255-10259.
[Koenig 1994] Koenig, B.B.; Cook, J.S.; Wolsing, D.H.; Ting, J.; Tiesman, J.P.; Correa, P.E.; Olson, C.A.; Pecquet, A.L.; Ventura, F.; Grant, R.A.; et, a. Characterization and cloning of a receptor for BMP-2 and BMP-4 from NIH 3T3 cells (1994), Mol. Cell. Biol., 14, 5961-5974.
[Attisano 1992] Attisano, L.; Wrana, J.L.; Cheifetz, S.; Massague, J. Novel activin receptors: distinct genes and alternative mRNA splicing generate a repertoire of serine/threonine kinase receptors (1992), Cell, 68, 97-108.
[Schmidt 1988] Schmidt, M.; Oskarsson, M.K.; Dunn, J.K.; Blair, D.G.; Hughes, S.; Propst, F.; Vande Woude, G.F. Chicken homolog of the mos proto-oncogene (1988), Mol. Cell. Biol., 8, 923-929.
[Seth 1985] Seth, A.; Vande Woude, G.F. Nucleotide sequence and biochemical activities of the Moloney murine sarcoma virus strain HT-1 mos gene (1985), J. Virol., 56, 144-152.
[Janji 2000] Janji, B.; Melchior, C.; Vallar, L.; Kieffer, N. Cloning of an isoform of integrin-linked kinase (ILK) that is upregulated in HT-144 melanoma cells following TGF-beta1 stimulation (2000), Oncogene, 19, 3069-3077.
[Toshima 1998] Toshima, J.; Nakagawara, K.; Mori, M.; Noda, T.; Mizuno, K. Structural organization and chromosomal localization of the mouse tesk1 (testis-specific protein kinase 1) gene (1998), Gene, 206, 237-245.
[Hirayama 1992] Hirayama, T.; Oka, A. Novel protein kinase of Arabidopsis thaliana (APK1) that phosphorylates tyrosine, serine and threonine (1992), Plant Mol. Biol., 20, 653-662.
[Horn 1994] Horn, M.A.; Walker, J.C. Biochemical properties of the autophosphorylation of RLK5, a receptor-like protein kinase from Arabidopsis thaliana (1994), Biochim. Biophys. Acta, 1208, 65-74.
[Stephens 1992] Stephens, R.M.; Sithanandam, G.; Copeland, T.D.; Kaplan, D.R.; Rapp, U.R.; Morrison, D.K. 95-Kilodalton B-Raf serine/threonine kinase: identification of the protein and its major autophosphorylation site (1992), Mol. Cell. Biol., 12, 3733-3742.
[Pazdernik 1999] Pazdernik, N.J.; Donner, D.B.; Goebl, M.G.; Harrington, M.A. Mouse receptor interacting protein 3 does not contain a caspase-recruiting or a death domain but induces apoptosis and activates NF-kappaB (1999), Mol. Cell. Biol., 19, 6500-6508.
[Yu 1999] Yu, P.W.; Huang, B.C.; Shen, M.; Quast, J.; Chan, E.; Xu, X.; Nolan, G.P.; Payan, D.G.; Luo, Y. Identification of RIP3, a RIP-like kinase that activates apoptosis and NFkappaB (1999), Curr. Biol., 9, 539-542.
[McGowan 1993] McGowan, C.H.; Russell, P. Human Wee1 kinase inhibits cell division by phosphorylating p34cdc2 exclusively on Tyr15 (1993), EMBO J., 12, 75-85.
[Roskoski 2004] Roskoski, R.Jr. Src protein-tyrosine kinase structure and regulation (2004), Biochem. Biophys. Res. Commun., 324, 1155-1164.
[Lin 2005a] Lin, X.; Ayrapetov, M.K.; Lee, S.; Parang, K.; Sun, G. Probing the communication between the regulatory and catalytic domains of a protein tyrosine kinase, Csk (2005), Biochemistry, 44, 1561-1567.
[Nore 2003] Nore, B.F.; Mattsson, P.T.; Antonsson, P.; Backesjo, C.M.; Westlund, A.; Lennartsson, J.; Hansson, H.; Low, P.; Ronnstrand, L.; Smith, C.I. Identification of phosphorylation sites within the SH3 domains of Tec family tyrosine kinases (2003), Biochim. Biophys. Acta, 1645, 123-132.
[Chong 2005] Chong, Y.P.; Ia, K.K.; Mulhern, T.D.; Cheng, H.C. Endogenous and synthetic inhibitors of the Src-family protein tyrosine kinases (2005), Biochim. Biophys. Acta, 1754, 210-220.
[Tardif 2003] Tardif, S.; Dube, C.; Bailey, J.L. Porcine sperm capacitation and tyrosine kinase activity are dependent on bicarbonate and calcium but protein tyrosine phosphorylation is only associated with calcium (2003), Biol. Reprod., 68, 207-213.
[Xu 2004] Xu, J.; Sun, L.; Ghosh, I.; Xu, M.Q. Western blot analysis of Src kinase assays using peptide substrates ligated to a carrier protein (2004), Biotechniques, 36; 976-978, 980-971.
[Lin 2005b] Lin, X.; Ayrapetov, M.K.; Sun, G. Characterization of the interactions between the active site of a protein tyrosine kinase and a divalent metal activator (2005), BMC Biochem., 6, 25.
[Ruschel 2004] Ruschel, A.; Ullrich, A. Protein tyrosine kinase Syk modulates EGFR signalling in human mammary epithelial cells (2004), Cell. Signal., 16, 1249-1261.
[Backlund 2005] Backlund, M.; Ingelman-Sundberg, M. Regulation of aryl hydrocarbon receptor signal transduction by protein tyrosine kinases (2005), Cell. Signal., 17, 39-48.
[Hollosy 2004] Hollosy, F.; Keri, G. Plant-derived protein tyrosine kinase inhibitors as anticancer agents (2004), Curr. Med. Chem. Anticancer Agents, 4, 173-197.
[Anastasiadou 2003] Anastasiadou, E.; Schwaller, J. Role of constitutively activated protein tyrosine kinases in malignant myeloproliferative disorders: an update (2003), Curr. Opin. Hematol., 10, 40-48.
[Tsai 2005] Tsai, W.B.; Zhang, X.; Sharma, D.; Wu, W.; Kinsey, W.H. Role of Yes kinase during early zebrafish development (2005), Dev. Biol., 277, 129-141.
[Grossmann 2004] Grossmann, A.H.; Kolibaba, K.S.; Willis, S.G.; Corbin, A.S.; Langdon, W.S.; Deininger, M.W.; Druker, B.J. Catalytic domains of tyrosine kinases determine the phosphorylation sites within c-Cbl (2004), FEBS Lett., 577, 555-562.
[Lamant 2003] Lamant, L.; Gascoyne, R.D.; Duplantier, M.M.; Armstrong, F.; Raghab, A.; Chhanabhai, M.; Rajcan-Separovic, E.; Raghab, J.; Delsol, G.; Espinos, E. Non-muscle myosin heavy chain (MYH9): a new partner fused to ALK in anaplastic large cell lymphoma (2003), Genes Chromosomes Cancer, 37, 427-432.
[Lin 2003] Lin, X.; Lee, S.; Sun, G. Functions of the activation loop in Csk protein-tyrosine kinase (2003), J. Biol. Chem., 278, 24072-24077.
[Mahabeleshwar 2003b] Mahabeleshwar, G.H.; Kundu, G.C. Syk, a protein-tyrosine kinase, suppresses the cell motility and nuclear factor kappa B-mediated secretion of urokinase type plasminogen activator by inhibiting the phosphatidylinositol 3'-kinase activity in breast cancer cells (2003), J. Biol. Chem., 278, 6209-6221.
[Meyer 2004] Meyer, A.N.; Gastwirt, R.F.; Schlaepfer, D.D.; Donoghue, D.J. The cytoplasmic tyrosine kinase Pyk2 as a novel effector of fibroblast growth factor receptor 3 activation (2004), J. Biol. Chem., 279, 28450-28457.
[Arnaud 2003] Arnaud, L.; Ballif, B.A.; Cooper, J.A. Regulation of protein tyrosine kinase signaling by substrate degradation during brain development (2003), Mol. Cell. Biol., 23, 9293-9302.
[Laurent 2004] Laurent, C.E.; Delfino, F.J.; Cheng, H.Y.; Smithgall, T.E. The human c-Fes tyrosine kinase binds tubulin and microtubules through separate domains and promotes microtubule assembly (2004), Mol. Cell. Biol., 24, 9351-9358.
[Brdicka 2005] Brdicka, T.; Kadlecek, T.A.; Roose, J.P.; Pastuszak, A.W.; Weiss, A. Intramolecular regulatory switch in ZAP-70: analogy with receptor tyrosine kinases (2005), Mol. Cell. Biol., 25, 4924-4933.
[Merciris 2003] Merciris, P.; Claussen, W.J.; Joiner, C.H.; Giraud, F. Regulation of K-Cl cotransport by Syk and Src protein tyrosine kinases in deoxygenated sickle cells (2003), Pflugers Arch., 446, 232-238.
[Lee 2003] Lee, S.; Lin, X.; Nam, N.H.; Parang, K.; Sun, G. Determination of the substrate-docking site of protein tyrosine kinase C-terminal Src kinase (2003), Proc. Natl. Acad. Sci. USA, 100, 14707-14712.
[Ayrapetov 2003] Ayrapetov, M.K.; Lee, S.; Sun, G. Expression, purification, and biochemical characterization of Chk, a soluble protein tyrosine kinase (2003), Protein Expr. Purif., 29, 148-155.
[Kasprzycka 2006] Kasprzycka, M.; Majewski, M.; Wang, Z.J.; Ptasznik, A.; Wysocka, M.; Zhang, Q.; Marzec, M.; Gimotty, P.; Crompton, M.R.; Wasik, M.A. Expression and oncogenic role of Brk (PTK6/Sik) protein tyrosine kinase in lymphocytes (2006), Am. J. Pathol., 168, 1631-1641.
[Okutani 2006] Okutani, D.; Lodyga, M.; Han, B.; Liu, M. Src protein tyrosine kinase family and acute inflammatory responses (2006), Am. J. Physiol. Lung Cell Mol. Physiol., 291, L129-L141.
[Kemble 2006] Kemble, D.J.; Wang, Y.H.; Sun, G. Bacterial expression and characterization of catalytic loop mutants of SRC protein tyrosine kinase (2006), Biochemistry, 45, 14749-14754.
[Shi 2006] Shi, Y.; Tohyama, Y.; Kadono, T.; He, J.; Shahjahan Miah, S.M.; Hazama, R.; Tanaka, C.; Tohyama, K.; Yamamura, H. Protein-tyrosine kinase Syk is required for pathogen engulfment in complement-mediated phagocytosis (2006), Blood, 107, 4554-4562.
[Wallace 2006] Wallace, T.A.; Sayeski, P.P. Jak2 tyrosine kinase: a mediator of both housekeeping and ligand-dependent gene expression? (2006), Cell Biochem. Biophys., 44, 213-222.
[Tang 2007] Tang, X.; Feng, Y.; Ye, K. Src-family tyrosine kinase fyn phosphorylates phosphatidylinositol 3-kinase enhancer-activating Akt, preventing its apoptotic cleavage and promoting cell survival (2007), Cell Death Differ., 14, 368-377.
[Matsui 2007] Matsui, A.; Okigaki, M.; Amano, K.; Adachi, Y.; Jin, D.; Takai, S.; Yamashita, T.; Kawashima, S.; Kurihara, T.; Miyazaki, M.; Tateishi, K.; Matsunaga, S.; Katsume, A.; Honshou, S.; Takahashi, T.; Matoba, S.; Kusaba, T.; Tatsumi, T.; Matsubara, H. Central role of calcium-dependent tyrosine kinase PYK2 in endothelial nitric oxide synthase-mediated angiogenic response and vascular function (2007), Circulation, 116, 1041-1051.
[Angelucci 2007] Angelucci, A.; Bologna, M. Targeting vascular cell migration as a strategy for blocking angiogenesis: the central role of focal adhesion protein tyrosine kinase family (2007), Curr. Pharm. Des., 13, 2129-2145.
[Liu 2006] Liu, H.; Nakazawa, T.; Tezuka, T.; Yamamoto, T. Physical and functional interaction of Fyn tyrosine kinase with a brain-enriched Rho GTPase-activating protein TCGAP (2006), J. Biol. Chem., 281, 23611-23619.
[Chong 2006] Chong, Y.P.; Chan, A.S.; Chan, K.C.; Williamson, N.A.; Lerner, E.C.; Smithgall, T.E.; Bjorge, J.D.; Fujita, D.J.; Purcell, A.W.; Scholz, G.; Mulhern, T.D.; Cheng, H.C. C-terminal Src kinase-homologous kinase (CHK), a unique inhibitor inactivating multiple active conformations of Src family tyrosine kinases (2006), J. Biol. Chem., 281, 32988-32999.
[Lee 2006] Lee, S.; Ayrapetov, M.K.; Kemble, D.J.; Parang, K.; Sun, G. Docking-based substrate recognition by the catalytic domain of a protein tyrosine kinase, C-terminal Src kinase (Csk) (2006), J. Biol. Chem., 281, 8183-8189.
[Rider 2007] Rider, L.; Shatrova, A.; Feener, E.P.; Webb, L.; Diakonova, M. JAK2 tyrosine kinase phosphorylates PAK1 and regulates PAK1 activity and functions (2007), J. Biol. Chem., 282, 30985-30996.
[Doyle 2007] Doyle, S.L.; Jefferies, C.A.; Feighery, C.; Oneill, L.A. Signaling by Toll-like receptors -8 and -9 requires Brutons tyrosine kinase (2007), J. Biol. Chem., 282, 36953-36960.
[Dinh 2007] Dinh, M.; Grunberger, D.; Ho, H.; Tsing, S.Y.; Shaw, D.; Lee, S.; Barnett, J.; Hill, R.J.; Swinney, D.C.; Bradshaw, J.M. Activation mechanism and steady state kinetics of Brutons tyrosine kinase (2007), J. Biol. Chem., 282, 8768-8776.
[Nagar 2006] Nagar, B.; Hantschel, O.; Seeliger, M.; Davies, J.M.; Weis, W.I.; Superti-Furga, G.; Kuriyan, J. Organization of the SH3-SH2 unit in active and inactive forms of the c-Abl tyrosine kinase (2006), Mol. Cell, 21, 787-798.
[Sirvent 2007] Sirvent, A.; Boureux, A.; Simon, V.; Leroy, C.; Roche, S. The tyrosine kinase Abl is required for Src-transforming activity in mouse fibroblasts and human breast cancer cells (2007), Oncogene, 26, 7313-7323.
[Hantschel 2007] Hantschel, O.; Rix, U.; Schmidt, U.; Buerckstuemmer, T.; Kneidinger, M.; Schuetze, G.; Colinge, J.; Bennett, K.L.; Ellmeier, W.; Valent, P.; Superti-Furga, G. The Btk tyrosine kinase is a major target of the Bcr-Abl inhibitor dasatinib (2007), Proc. Natl. Acad. Sci. USA, 104, 13283-13288.
[Li 2008] Li, C.H.; Zhang, Q.; Teng, B.; Mustafa, S.J.; Huang, J.Y.; Yu, H.G. Src tyrosine kinase alters gating of hyperpolarization-activated HCN4 pacemaker channel through Tyr531 (2008), Am. J. Physiol. Cell Physiol., 294, C355-C362.
[Xiong 2008] Xiong, X.; Cui, P.; Hossain, S.; Xu, R.; Warner, B.; Guo, X.; An, X.; Debnath, A.K.; Cowburn, D.; Kotula, L. Allosteric inhibition of the nonMyristoylated c-Abl tyrosine kinase by phosphopeptides derived from Abi1/Hssh3bp1 (2008), Biochim. Biophys. Acta, 1783, 737-747.
[Huang 2008] Huang, Y.; Comiskey, E.O.; Dupree, R.S.; Li, S.; Koleske, A.J.; Burkhardt, J.K. The c-Abl tyrosine kinase regulates actin remodeling at the immune synapse (2008), Blood, 112, 111-119.
[Aubele 2008] Aubele, M.; Walch, A.K.; Ludyga, N.; Braselmann, H.; Atkinson, M.J.; Luber, B.; Auer, G.; Tapio, S.; Cooke, T.; Bartlett, J.M. Prognostic value of protein tyrosine kinase 6 (PTK6) for long-term survival of breast cancer patients (2008), Br. J. Cancer, 99, 1089-1095.
[Amanchy 2008] Amanchy, R.; Zhong, J.; Molina, H.; Chaerkady, R.; Iwahori, A.; Kalume, D.E.; Gr?nborg, M.; Joore, J.; Cope, L.; Pandey, A. Identification of c-Src tyrosine kinase substrates using mass spectrometry and peptide microarrays (2008), J. Proteome Res., 7, 3900-3910.
[Coaxum 2009] Coaxum, S.D.; Garnovskaya, M.N.; Gooz, M.; Baldys, A.; Raymond, J.R. Epidermal growth factor activates Na(+/)H(+) exchanger in podocytes through a mechanism that involves Janus kinase and calmodulin (2009), Biochim. Biophys. Acta, 1793, 1174-1181.
[He 2010] He, X.; Zheng, Z.; Song, T.; Wei, C.; Ma, H.; Ma, Q.; Zhang, Y.; Xu, Y.; Shi, W.; Ye, Q.; Zhong, H. c-Abl regulates estrogen receptor alpha transcription activity through its stabilization by phosphorylation (2010), Oncogene, 29, 2238-2251.
[Sueda 2013] Sueda, S.; Shinboku, Y.; Kusaba, T. An SH2 domain-based tyrosine kinase assay using biotin ligase modified with a terbium(III) complex (2013), Anal. Sci., 29, 491-497.
[Badger 2016] Badger, J.; Grover, P.; Shi, H.; Panjarian, S.B.; Engen, J.R.; Smithgall, T.E.; Makowski, L. c-Abl tyrosine kinase adopts multiple active conformational states in solution (2016), Biochemistry, 55, 3251-3260.
[Baldwin 2014] Baldwin, G.S.; Lio, D.S.; Ferrand, A.; Catimel, B.; Shehan, B.P.; Norton, R.S.; Cheng, H.C. Activation of Src family tyrosine kinases by ferric ions (2014), Biochim. Biophys. Acta, 1844, 487-496.
[Wu 2015] Wu, Y.; Span, L.M.; Nygren, P.; Zhu, H.; Moore, D.T.; Cheng, H.; Roder, H.; DeGrado, W.F.; Bennett, J.S. The tyrosine kinase c-Src specifically binds to the active integrin alphaIIbbeta3 to initiate outside-in signaling in platelets (2015), J. Biol. Chem., 290, 15825-15834.
[Yogo 2016] Yogo, T.; Nagamiya, H.; Seto, M.; Sasaki, S.; Shih-Chung, H.; Ohba, Y.; Tokunaga, N.; Lee, G.N.; Rhim, C.Y.; Yoon, C.H.; Cho, S.Y.; Skene, R.; Yamamoto, S.; Satou, Y.; Kuno, M.; Miyazaki, T.; Nakagawa, H.; Okabe, A.; Marui, S.; Aso, K.; Yoshida, M. Structure-based design and synthesis of 3-amino-1,5-dihydro-4H-pyrazolopyridin-4-one derivatives as tyrosine kinase 2 inhibitors (2016), J. Med. Chem., 59, 733-749 .